Pathway: phosphatidylethanolamine biosynthesis
Organism: Halorhodospira halophila (strain DSM 244 / SL1) (Ectothiorhodospira halophila (strain DSM 244 / SL1))

Class: Phospholipid metabolism

Sub-pathway: phosphatidylethanolamine from CDP-diacylglycerol
Step 2 of 2: Phosphatidylserine decarboxylase proenzyme, gene psd (Hhal_0824), UniProt A1WV88, EC 4.1.1.65
  a 1,2-diacyl-sn-glycero-3-phospho-L-serine + H(+) = a 1,2-diacyl-sn-glycero-3-phosphoethanolamine + CO2 [RHEA:20828]
  Cofactors: pyruvate
  Location: Cell membrane; Peripheral membrane protein
  Function: Catalyzes the formation of phosphatidylethanolamine (PtdEtn) from phosphatidylserine (PtdSer).
  Evidence for the pathway: by sequence model
